# Tomm70a (translocase of outer mitochondrial membrane 70A)

Organism: Mus musculus
Source: PhosphoSitePlus regulatory sites

Modified sites with a known effect (1):
- S94 phosphorylation: KTPEGRAsPALGSGH | function: O-GlcNAc glycosylation; intracellular localization | note: inhibits MIC19 nuclear import | PMID 33592173

Protein type: Membrane protein, integral; Mitochondrial; Receptor, protein translocating
UniProt: Q9CZW5
